Organism: Homo sapiens

Receptors in cell-cell communication lists:
- FGFR1 (Fibroblast growth factor receptor 1): listed by Baccin 2019 (via LIANA), CellCall (via LIANA), CellChatDB (via LIANA), CellChatDB v2, CellPhoneDB (via LIANA), CellTalkDB, Cellinker (via LIANA), ConnectomeDB2025, EMBRACE (via LIANA), ICELLNET v2, LIANA consensus, LRdb, NicheNet v1, NicheNet v2, OmniPath ligrecextra, Pavlicev 2017, Qiao 2014, Ramilowski 2015, Raredon 2019, connectomeDB2020, iTALK; FGF signalling; secreted signaling; Growth factor: FGF family; secreted ligand; literature supported; stimulation; growth factor; FGF; PMID 4393358, 25772309, 16597617, 10751172
- FGFR2 (Fibroblast growth factor receptor 2): listed by Baccin 2019 (via LIANA), CellCall (via LIANA), CellChatDB (via LIANA), CellChatDB v2, CellTalkDB, Cellinker (via LIANA), ConnectomeDB2025, EMBRACE (via LIANA), ICELLNET v2, LIANA consensus, LRdb, NicheNet v1, NicheNet v2, OmniPath ligrecextra, Pavlicev 2017, Qiao 2014, Ramilowski 2015, Raredon 2019, connectomeDB2020, iTALK; FGF signalling; secreted signaling; Growth factor: FGF family; secreted ligand; literature supported; stimulation; growth factor; FGF; PMID 4393358, 25772309, 16597617, 10751172, 8663044, 23331499
- FGFR4 (Fibroblast growth factor receptor 4): listed by Baccin 2019 (via LIANA), CellCall (via LIANA), CellChatDB (via LIANA), CellChatDB v2, CellTalkDB, Cellinker (via LIANA), ConnectomeDB2025, EMBRACE (via LIANA), ICELLNET v2, LIANA consensus, LRdb, NicheNet v1, NicheNet v2, OmniPath ligrecextra, Pavlicev 2017, Qiao 2014, Ramilowski 2015, Raredon 2019, connectomeDB2020, iTALK; FGF signalling; secreted signaling; Growth factor: FGF family; secreted ligand; literature supported; stimulation; growth factor; FGF; PMID 4393358, 25772309, 16597617, 10751172
- FGFR3 (Fibroblast growth factor receptor 3): listed by Baccin 2019 (via LIANA), CellCall (via LIANA), CellChatDB (via LIANA), CellChatDB v2, CellTalkDB, Cellinker (via LIANA), ConnectomeDB2025, EMBRACE (via LIANA), ICELLNET v2, LIANA consensus, LRdb, NicheNet v1, NicheNet v2, OmniPath ligrecextra, Pavlicev 2017, Qiao 2014, Ramilowski 2015, connectomeDB2020, iTALK; FGF signalling; secreted signaling; Growth factor: FGF family; secreted ligand; literature supported; stimulation; growth factor; PMID 4393358, 25772309, 16597617, 15781473, 10751172
- GLG1 (Golgi apparatus protein 1): listed by ConnectomeDB2025; inferred from the human pair; PMID 20023171
- PIK3CB (Phosphatidylinositol 4,5-bisphosphate 3-kinase catalytic subunit beta isoform): listed by NicheNet v1; predicted

Ligand: FGF18
Protein name: Fibroblast growth factor 18